One subsystem of Sco-GEM, a genome-scale metabolic model of Streptomyces coelicolor A3(2): 20 reactions and 33 genes.
The model file names no subsystems; reactions are grouped by the subsystem or pathway that their identifiers have in BiGG, VMH, KEGG or MetaCyc, so a group may be only a fragment of its pathway.

- H2O + indole-3-acetamide -> indole-3-acetate + Ammonium in the cytoplasm. indole-3-acetamide amidohydrolase;indole-3-acetamide amidase;indoleacetamide hydrolase (EC 3.5.1.4), encoded by G_SCO6344 [SCO6344] or G_SCO7601 [SCO7601].
- D-Erythrose 4-phosphate + H2O + Phosphoenolpyruvate -> 2-Dehydro-3-deoxy-D-arabino-heptonate 7-phosphate + Phosphate in the cytoplasm. 3-deoxy-D-arabino-heptulosonate 7-phosphate synthetase (EC 2.5.1.54), encoded by SCO2115 or SCE8.03c [SCO3210].
- 2-Dehydro-3-deoxy-D-arabino-heptonate 7-phosphate -> 3-Dehydroquinate + Phosphate in the cytoplasm. 3-dehydroquinate synthase (EC 4.2.3.4), encoded by aroB [SCO1494].
- 3-Dehydroquinate <-> 3-Dehydroshikimate + H2O in the cytoplasm. 3-dehydroquinate dehydratase, irreversible (EC 4.2.1.10), encoded by SCO1961.
- 3-Dehydroshikimate + H+ + NADPH -> NADP+ + Shikimate in the cytoplasm. shikimate dehydrogenase (EC 1.1.1.25), encoded by aroE [SCO1498].
- ATP + Shikimate -> ADP + H+ + Shikimate 5-phosphate in the cytoplasm. shikimate kinase (EC 2.7.1.71), encoded by aroK [SCO1495].
- Phosphoenolpyruvate + Shikimate 5-phosphate <-> 5-O-(1-Carboxyvinyl)-3-phosphoshikimate + Phosphate in the cytoplasm. 3-phosphoshikimate 1-carboxyvinyltransferase (EC 2.5.1.19), encoded by SCO5212 or aroA [SCO6819].
- 5-O-(1-Carboxyvinyl)-3-phosphoshikimate -> chorismate + Phosphate in the cytoplasm. chorismate synthase (EC 4.2.3.5), encoded by SCO1496.
- chorismate + L-Glutamine -> Anthranilate + L-Glutamate + H+ + Pyruvate in the cytoplasm. anthranilate synthase (EC 4.1.3.27), encoded by (SCO3213 and SCO3214) or SCO2043 or SCO2117.
- Anthranilate + 5-Phospho-alpha-D-ribose 1-diphosphate -> Diphosphate + N-(5-Phospho-D-ribosyl)anthranilate in the cytoplasm. anthranilate phosphoribosyltransferase (EC 2.4.2.18), encoded by trpD [SCO2147] or SCO3212.
- N-(5-Phospho-D-ribosyl)anthranilate <-> 1-(2-Carboxyphenylamino)-1-deoxy-D-ribulose 5-phosphate in the cytoplasm. phosphoribosylanthranilate isomerase (irreversible) (EC 5.3.1.24), encoded by SCO2050.
- 1-(2-Carboxyphenylamino)-1-deoxy-D-ribulose 5-phosphate + H+ -> C'-(3-Indolyl)-glycerol 3-phosphate + CO2 + H2O in the cytoplasm. indole-3-glycerol-phosphate synthase (EC 4.1.1.48), encoded by trpC [SCO2039] or SCO3211.
- C'-(3-Indolyl)-glycerol 3-phosphate + L-Serine -> Glyceraldehyde 3-phosphate + H2O + L-Tryptophan in the cytoplasm. tryptophan synthase (indoleglycerol phosphate) (EC 4.2.1.20), encoded by trpA [SCO2036] and SCO2037.
- C'-(3-Indolyl)-glycerol 3-phosphate <-> Glyceraldehyde 3-phosphate + Indole in the cytoplasm. tryptophan synthase (indoleglycerol phosphate) (EC 4.2.1.20), encoded by trpA [SCO2036] and SCO2037.
- Indole + L-Serine -> H2O + L-Tryptophan in the cytoplasm. tryptophan synthase (indole) (EC 4.2.1.20), encoded by trpA [SCO2036] and SCO2037.
- 2-Oxoglutarate + L-Phenylalanine <-> L-Glutamate + Phenylpyruvate in the cytoplasm. phenylalanine transaminase (EC 2.6.1.9), encoded by SCI39.06 [SCO1859] or SCO2053 or SCO3944 or SCO4645 or SCH10.36 [SCO3658].
- 2-Oxoglutarate + L-Tyrosine <-> 3-(4-Hydroxyphenyl)pyruvate + L-Glutamate in the cytoplasm. tyrosine transaminase (EC 2.6.1.9), encoded by SCI39.06 [SCO1859] or SCO2053 or SCO3944 or SCO4645 or SCH10.36 [SCO3658].
- chorismate <-> Prephenate in the cytoplasm. chorismate mutase (EC 5.4.99.5), encoded by SCI51.02c [SCO1762] or SC7H2.33c [SCO2019] or SCO4784.
- NAD+ + Prephenate -> 3-(4-Hydroxyphenyl)pyruvate + CO2 + NADH in the cytoplasm. prephenate dehydrogenase (EC 1.3.1.12), encoded by SCO1761 or SCE8.14c [SCO3221].
- H+ + Prephenate -> CO2 + H2O + Phenylpyruvate in the cytoplasm. prephenate dehydratase (EC 4.2.1.51), encoded by SCO3962.

Subsystem: Tyrosine, Tryptophan, and Phenylalanine Metabolism